Candidate Caenorhabditis elegans genes, from OCR of the figure and alias matching: ire-1, xbp-1, rtcb-1

Caption: Proposed model for RTCB-1-mediated DA neuroprotection in C. elegans. This tentative model describes our current understanding of the underlying mechanism involved in RTCB-1-induced neuroprotection against DA neuron cell death caused by various stressors. We have determined previously that RTCB-1 protects cells from α-syn protein misfolding or α-syn-induced neuronal toxicity. It is possible that, during ER stress caused by accumulation of such toxic misfolded or unwanted proteins, RTCB-1 acts as an RNA modifier that regulates the splicing of the XBP-1 transcription factor in UPR. This in turn activates downstream factors, such as ER chaperones and the hexosamine biosynthetic pathway, and stimulates cytoprotective mechanisms to reestablish protein homeostasis (). In our C. elegans PD model, cells depleted with rtcb-1 might block the UPR pathway because of a failure in xbp-1 splicing, leading to cell death or DA neuronal death caused by ER overload. Alternatively, overexpression of RTCB-1 might lead to prolonged xbp-1 splicing, thereby enhancing proteostasis activity, maintaining ER stress response, and thus protecting against neuronal damage caused by α-syn. Based on our neurodegeneration and splicing assay, the association between RTCB-1 and XBP-1 could be direct or indirect in the regulation of the UPR pathway.
Paper: RTCB-1 Mediates Neuroprotection via XBP-1 mRNA Splicing in the Unfolded Protein Response Pathway. Arpita Ray, et al. J Neurosci. 2014 Nov 26;34(48):16076-16085. PMC4244473, F6
Pathway figure: Proposed model for RTCB-1-mediated DA neuroprotection in C
